Organism: Mus musculus
EC: 2.7.1.40, 2.7.11.1, 2.7.10.2
Specific function: Glycolytic enzyme that catalyzes the transfer of a phosphoryl group from phosphoenolpyruvate (PEP) to ADP, generating ATP (By similarity). The ratio between the highly active tetrameric form and nearly inactive dimeric form determines whether glucose carbons are channeled to biosynthetic processes or used for glycolytic ATP production (By similarity). The transition between the 2 forms contributes to the control of glycolysis and is important for tumor cell proliferation and survival (By similarity). In addition to its role in glycolysis, also regulates transcription (By similarity). Stimulates POU5F1-mediated transcriptional activation (By similarity). Promotes in a STAT1-dependent manner, the expression of the immune checkpoint protein CD274 in ARNTL/BMAL1-deficient macrophages (PubMed:29996098). Also acts as a translation regulator for a subset of mRNAs, independently of its pyruvate kinase activity: associates with subpools of endoplasmic reticulum-associated ribosomes, binds directly to the mRNAs translated at the endoplasmic reticulum and promotes translation of these endoplasmic reticulum-destined mRNAs (PubMed:28575669). Plays a general role in caspase independent cell death of tumor cells (By similarity).
Domains: PK (PF00224), PK_C (PF02887)

Pathways
Biosynthesis of amino acids (map01230); Biosynthesis of cofactors (map01240); Carbon metabolism (map01200); Central carbon metabolism in cancer (map05230); Glucagon signaling pathway (map04922); glycolysis; Glycolysis / Gluconeogenesis (map00010); Human papillomavirus infection (map05165); Purine metabolism (map00230); Pyruvate metabolism (map00620); Type II diabetes mellitus (map04930); Viral carcinogenesis (map05203)

Gene Ontology
Biological process: skeletal muscle tissue regeneration; organ regeneration; ATP biosynthetic process; glucose metabolic process; glycolysis; pyruvate biosynthetic process; cellular response to insulin stimulus; liver development; programmed cell death; positive regulation of cytoplasmic translation; positive regulation of sprouting angiogenesis
Cellular component: photoreceptor inner segment; collagen-containing extracellular matrix; pyruvate kinase complex; cytosol; myelin sheath; rough endoplasmic reticulum; cytoplasm; mitochondrion; nucleus; cilium
Molecular function: identical protein binding; magnesium ion binding; kinase activity; ATP binding; pyruvate kinase activity; potassium ion binding; mRNA binding; thyroid hormone binding; ADP binding

References
PMID 15489334, PMID 18191611, PMID 16141072, PMID 21183079, PMID 19468303, PMID 23806337, PMID 16139798, PMID 18034455, PMID 7612666, PMID 9545585, PMID 28575669, PMID 29996098

Protein: Pyruvate kinase PKM (gene PKM, UniProt P52480, HMDBP13273); also called Pyruvate kinase muscle isozyme